Organism: Homo sapiens
Cofactors: 2 Zinc (II) ion
EC: 3.1.2.6

Function:
Thiolesterase that catalyzes the hydrolysis of S-D-lactoyl-glutathione to form glutathione and D-lactic acid.

Enzyme or complex: Glyoxalase II (Hydroxyacylglutathione hydrolase, mitochondrial, HAGH, UniProt Q16775)